Organisms with evidence: Papaver somniferum, Thalictrum bulgaricum, Corydalis vaginans, Sanguinaria canadensis, Eschscholzia californica
Source: PlantCyc 17.0

Reaction steps:
1. dioxygen + (S)-reticuline => H+ + hydrogen peroxide + (S)-scoulerine (EC 1.21.3.3)
   enzyme: reticuline oxidase [Papaver somniferum], encoded by BBE1; evidence: PMID 8972604. Note: In Papaver somniferum (opium poppy) and related species, (S)-reticuline serves as a branch-point intermediate in the biosynthesis of numerous isoquinoline alkaloids. The berberine bridge enzyme (BBE) catalyzes the stereospecific conversion of the N-methyl moiety of (S)-reticuline into the berberine bridge carbon of (S)-scoulerine. The Papaver somniferum genome contains three copies of BBE genes. However, two of them contain frame shift mutations. The bbe1 gene appears to be the only one that is expressed in plants and cultured cells. The gene is expressed in roots and stems of mature plants and in seedlings within 3 d after germination. Rapid and transient BBE mRNA accumulation occurred after treatment with a fungal elicitor or with methyl jasmonate. Sequence analysis suggests that the enzyme binds an FAD cofactor at a histidine residue. The putative flavin-binding consensus sequence for a covalently flavinylated His is found near the N terminus.
   enzyme: berberine bridge enzyme [Eschscholzia californica], encoded by BBE; evidence: PMID 19570558, 1946465. Note: A berberine bridge enzyme has been purified from Eschscholzia californica, and the corresponding cDNA cloned. The enzyme is stereo-specific. Only (S)-reticuline, not (R)-reticuline, can be accepted as a substrate. The enzyme catalyzes the oxidation of stereospecific oxidation and carbon–carbon bond formation of (S)-reticuline to (S)-scoulerine. In addition the enzyme can further oxidize (S)-scoulerine to the deeply red protoberberine alkaloid dehydroscoulerine at a much lower rate of conversion,.
   enzyme: berberine bridge enzyme [Thalictrum flavum], encoded by BBE; evidence: PMID 15722473. Note: A cDNA clone was isolated from cell suspension cultures of Thalictrum flavum and recombinantly expressed and functionally characterized. The enzyme catalyzed the conversion of (S)-reticuline to S-scoulerine and a further oxidation to dehydroscoulerine.
   enzyme: (S)-reticuline:oxygen oxidoreductase [Berberis beaniana], gene not recorded (protein berberine bridge enzyme); inhibited by o-phenanthroline, diethyldithiocarbamate, berberine, jatrorrhizine, (S)-norreticuline, EDTA, (S)-scoulerine, (S)-coreximine; located in vacuole; evidence: PMID 12430014, 11722125, 1946465. Note: Immunocytological localization of berberine bridge enzyme (BBE) from different Berberis species, Papaver somniferum and E. californica indicates the enzyme is compartmented within distinct vesicles. The vesicles are most likely originated from ER and are finally fused with the central vacuole. Studies in opium poppy (Papaver somniferum) suggest that the enzyme is active only prior to its entry into the vacuole since the vacuolar pH is below the functional range for BBE. The cDNA of BBE was cloned from E. californica.
2. (S)-scoulerine + dioxygen + a reduced [NADPH-hemoprotein reductase] => (S)-cheilanthifoline + H2O + an oxidized [NADPH-hemoprotein reductase] (EC 1.14.19.65)
   enzyme: (S)-chelanthifoline synthase [Eschscholzia californica], encoded by CYP719A5 + CYP719A5. Note: (S)-stylopine is derived from (S)-scoulerine in two steps, where two methylenedioxy groups are formed. The methylenedioxy group in ring D (9,10-position) is formed before the methylenedioxy bridge in ring A (2,3-position) of (S)-scoulerine, thus releases (S)-cheilanthifoline as the intermediate. Nandinine, otherwise, is not found to be an intermediate. The enzymes catalyzing the two consecutive reactions were detected in the microsomal fractions of Eschscholtzia californica cell cultures. Both (S)-chelanthifoline synthase and (S)-stylopine synthase are cytochrome P-450 monooxygenases requiring NADPH and molecular oxygen. NADH cannot substitute NADPH. Simultaneous addition of NADH, FAD or FMN together with NADPH had a synergetic effect on enzyme activity.
   enzyme: (S)- cheilanthifoline synthase [Argemone mexicana], encoded by CYP719A14; evidence: PMID 21094631. Note: Utilizing an EST dataset obtained from roots of Argemone mexicana and querying the dataset with CYP719A homologs two Cytochrome P450-dependent enzymes, i.e. CYP719A13 and CYP719A14 were identified as enzymes involved in the biosynthesis of alkaloids in this plant. The cDNA of CYP719A14 was heterologously expressed in Spodoptera frugiperda Sf9 cells, partially purified and characterized with respect to catalytic and physico-chemical properties. It could be demonstrated that CYP719A14 acted as a (S)- cheilanthifoline synthase catalyzing the formation of the methylenedioxy bridge in (S)-scoulerine to yield (S)-cheilanthifoline in the sanguinarine biosynthetic pathway. CYP719A14 was highly expressed in mature roots and slightly less in stems and leaves of Argemone mexicana.
3. (S)-cheilanthifoline + dioxygen + a reduced [NADPH-hemoprotein reductase] => (S)-stylopine + H2O + an oxidized [NADPH-hemoprotein reductase] (EC 1.14.19.64)
   enzyme: stylopine synthase [Eschscholzia californica], encoded by CYP719A3, CYP719A2; evidence: PMID 17250743. Note: Two cDNAs have been isolated from Eschscholzia californica, CYP719A2 and CYP719A3. Enzyme assay of the two recombinant proteins indicated that both have comparable stylopine synthase activities converting (R,S)-cheilanthifoline to stylopine. Neither CYP719A2 nor CYP719A3 have chelanthifoline synthase activity converting (S)-scoulerine to chelanthifoline. However CYP719A3 was able to use (S)-scoulerine as a substrate in producing another product, nandinine. Both genes are highly expressed in roots, comparing to leaves and stems. The expression level of CYP719A3 in roots is about four times higher than that of CYP719A2.
   enzyme: (S)-stylopine synthase [Argemone mexicana], encoded by CYP719A13; evidence: PMID 21094631. Note: Utilizing an EST dataset obtained from roots of Argemone mexicana and querying the dataset with CYP719A homologs, two cytochrome P450 enzymes (CYP719A13 and CYP719A14) were identified as potential enzymes involved in the biosynthesis of alkaloids in this plant. The cDNA of CYP719A13 was heterologously expressed in Spodoptera frugiperda Sf9 cells, partially purified and characterized with respect to its catalytic and physico-chemical properties. It could be demonstrated that CYP719A13 acts as a benzylisoquinoline synthase. In addition, the enzyme exhibited multiple enzyme activities towards the formation of the methylenedioxy bridges in (S)-cheilanthifoline, (S)-scoulerine and (S)-tetrahydrocolumbamine, yielding (S)-stylopine, (S)-nandinine and (S)-canadine, respectively. CYP719A13 was highly expressed in mature roots and slightly less in stems and leaves of Argemone mexicana. At least in that plant, CYP719A13 appears to be involved in the biosynthetic pathways of both sanguinarine and berberine.
   enzyme: (S)-stylopine synthase [Eschscholzia californica], gene not recorded. Note: (S)-stylopine is derived from (S)-scoulerine in two steps, where two methylenedioxy groups are formed. The methylenedioxy group in ring D (9,10-position) is formed before the methylenedioxy bridge in ring A (2,3-position) of (S)-scoulerine, thus releases (S)-cheilanthifoline as the intermediate. Nandinine, otherwise, is not found to be an intermediate. The enzymes catalyzing the two consecutive reactions were detected in the microsomal fractions of Eschscholtzia californica cell cultures. Both (S)-chelanthifoline synthase and (S)-stylopine synthase are cytochrome P-450 monooxygenases requiring NADPH and molecular oxygen. NADH cannot substitute NADPH. Simultaneous addition of NADH, FAD or FMN together with NADPH had a synergetic effect on enzyme activity.
4. S-adenosyl-L-methionine + (S)-stylopine => (S)-cis-N-methylstylopine + S-adenosyl-L-homocysteine (EC 2.1.1.122)
   enzyme: tetrahydroprotoberberine-cis-N-methyltransferase [Eschscholzia californica], gene not recorded; inhibited by S-adenosyl-L-homocysteine. Note: A tetrahydroprotoberberine-cis-N-methyltransferase (TNMT) has been partially purified from Eschscholtzia californica cell cultures. It accepts (S)-canadine and (S)-stylopine, but not their (R)-epimers, as substrates. Among the tested array of substrates, nandinine is also accepted by the enzyme. TNMT purified from Corydalis vaginans has similar properties as the E. californica enzyme. Another similar enzyme, tetrahydroberberine-cis-N-methyltransferase, purified from Sanguinaria canadensis is highly specific for the substrate canadine. It does not accept stylopine as a substrate.
   enzyme: tetrahydroprotoberberine cis-N-methyltransferase [Papaver somniferum], encoded by TNMT; inhibited by Co2+, Ca2+, Ni2+, Mn2+; evidence: PMID 17389594. Note: The opium poppy TNMT gene is most abundantly expressed in roots. However the highest level of enzyme activity was detected in stem and leaf. Gene expression was not detected in control cell cultures but was rapidly induced within 2 h after elicitor treatment.
5. (S)-cis-N-methylstylopine + dioxygen + a reduced [NADPH-hemoprotein reductase] => protopine + H2O + an oxidized [NADPH-hemoprotein reductase] + H+ (EC 1.14.14.97)
   enzyme: (S)-cis-N-methylstylopine 14-hydroxylase [Papaver somniferum], encoded by CYP82N4; evidence: PMID 23313486. Note: The cDNA encoding for a (S)-cis-N-methylstylopine 14-hydroxylase/(S)-N-methylcanadine 14-hydroxylase (CYP82N4) was identified in elictor-treated Papaver somniferum suspension cells which induced known sanguinarine biosynthetic genes at high transcript levels. The cDNA was recombinant expressed in yeast, partially purified and biochemically characterized. The Cytochrome P450 dependent hydroxylase was very specific and only accepted the protoberberine alkaloids (S)-n-methylcanadine and (S)-cis-N-methylstylopine out of 25 tested alkaloids yielding allocryptopine and protopine, respectively. The gene was highly expressed in roots and only marginally transcript levels were detected in the other organs investigated (stem, leaves, carpel).
   enzyme: (S)-cis-N-methylstylopine 14-hydroxylase [Corydalis vaginans], gene not recorded. Note: A (S)-cis-N-methyltetrahydroprotoberberine-14-hydroxylase was partially purified from the microsomal fractions of Corydalis vaginans cell cultures. The enzyme is a cytochrome P-450 monooxygenases requiring NADPH and molecular oxygen. NADH can only partially replace NADPH. The enzyme is stereo- and regio-specific. It only accepts (S)-cis-N-methylderivatives of canadine or stylopine. The corresponding (R)-cis/trans epimers are completely inactive. The enzyme activity was also detected in a number of cell cultures of Fumariaceae and Papaveraceae including Eschscholtzia californica.
6. protopine + dioxygen + a reduced [NADPH-hemoprotein reductase] => 6-hydroxyprotopine + H2O + an oxidized [NADPH-hemoprotein reductase] (EC 1.14.14.98)
   enzyme: protopine-6-hydroxylase [Eschscholzia californica], encoded by CYP82N2v2; inhibited by prochloraz, cytochrome c, metyrapone, ketoconazole. Note: The enzyme activity of protopine-6-hydroxylase was detected in the microsomal fraction of Eschscholtzia californica cell cultures. The enzyme is a cytochrome P-450 monooxygenases requiring NADPH and molecular oxygen. NADH cannot replace NADPH.
7. 6-hydroxyprotopine => dihydrosanguinarine (spontaneous)
8. H+ + dioxygen + dihydrosanguinarine => hydrogen peroxide + sanguinarine (EC 1.5.3.12)
   enzyme: dihydrobenzophenanthridine oxidase [Eschscholzia californica], gene not recorded; inhibited by dicoumarol. Note: A dihydrobenzophenanthridine oxidase was partially purified from Eschscholtzia californica cell cultures. The enzyme is substrate specific. In addition to dihydrosangunarine, dihydromacarpine and dihydrochelirubine are accepted. However, dihydrochelerythrine and chelidonine are not accepted as substrates. Molecular oxygen is required. Neither NADPH nor NADH is required as the reducing agent.
   enzyme: dihydrobenzophenanthridine oxidase [Sanguinaria canadensis], gene not recorded; inhibited by potassium cyanide, 2-sulfanylethan-1-ol, azide, diethyldithiocarbamate. Note: A dihydrobenzophenanthridine oxidase was partially purified from Sanguinaria canadensis cell cultures. The Copper-chelating agent DIECA inhibited the enzyme activity, which suggests the enzyme is copper-containing. The substrate specificity of this enzyme is somewhat different from that of the dihydrobenzophenanthridine oxidase of Eschscholtzia californica. Dihydrochelerythrine, not a substrate of the E. californica enzyme, is accepted.
9. sanguinarine + NAD(P)H => dihydrosanguinarine + NAD(P)+ (EC 1.3.1.107)
   enzyme: sanguinarine reductase [Coptis japonica], encoded by SARED1; inhibited by dihydrosanguinarine; evidence: PMID 17080644. Note: Sanguinarine reductase purified from Eschscholzia californica is a soluble enzyme. It catalyzes an irreversible reduction of sanguinarine to dihydrosanguinarine. Both NADPH and NADH can be used as a hydrogen donor, although the maximum conversion rate of sanguinarine was achieved with NADPH. Phytoalexins sanguinarine and other benzophenanthridines are not accumulated in vacuoles, but are instead directed to the cell surface and extracellular space. It imposes a potential danger to the producing and surrounding plant cells. Sanguinarine is the most cytotoxic compound among the benzophenanthridines. The current view is that sanguinarine, after excretion, is rapidly reabsorbed by the cell and immediately reduced to dihydrosanguinarine. Conversion of sanguinarine to dihydrosanguinarine which then undergoes further biosynthetic routes to higher substituted benzophenanthridines, chekirubine and macarpine, presents a cellular mechanism of self-protection.
10. dihydrosanguinarine + dioxygen + a reduced [NADPH-hemoprotein reductase] => 10-hydroxydihydrosanguinarine + H2O + an oxidized [NADPH-hemoprotein reductase] (EC 1.14.14.100)
   enzyme: dihydrosanguinarine-10-hydroxylase [Eschscholzia californica], gene not recorded. Note: The enzyme activity of dihydrosanguinarine-10-hydroxylase was detected in the microsomal fraction of Eschscholtzia californica cell cultures. The enzyme is a cytochrome P-450 monooxygenase, and is strictly NADPH-dependent.
   follows step 7
11. S-adenosyl-L-methionine + 10-hydroxydihydrosanguinarine => H+ + S-adenosyl-L-homocysteine + dihydrochelirubine (EC 2.1.1.119)
   enzyme: 10-hydroxydihydrosanguinarine-10-O-methyltransferase [Eschscholzia californica], gene not recorded. Note: A 10-hydroxydihydrosanguinarine-10-O-methyltransferase was partially purified from the microsomal fraction of Eschscholtzia californica cell cultures. The enzyme is highly substrate-specific. 10-hydroxydihydrosanguinarine is the only accepted substrate. Closely related 10-hydroxydihydrochelerythrine and 12-hydroxydihydrochelirubine are not accepted.
12. H+ + dihydrochelirubine + dioxygen => chelirubine + hydrogen peroxide (EC 1.5.3.12)
   enzyme: dihydrobenzophenanthridine oxidase [Eschscholzia californica], gene not recorded. Note: A dihydrobenzophenanthridine oxidase was partially purified from Eschscholtzia californica cell cultures. The enzyme is substrate specific. In addition to dihydrosangunarine, dihydromacarpine and dihydrochelirubine are accepted. However, dihydrochelerythrine and chelidonine are not accepted as substrates. Molecular oxygen is required. Neither NADPH nor NADH is required as the reducing agent.
13. chelirubine + NAD(P)H => dihydrochelirubine + NAD(P)+ (EC 1.3.1.107)
   enzyme: chelirubine reductase [Coptis japonica], encoded by SARED1; evidence: PMID 17080644. Note: Sanguinarine reductase purified from Eschscholzia californica is a soluble enzyme. It catalyzes an irreversible reduction of sanguinarine to dihydrosanguinarine. Both NADPH and NADH can be used as a hydrogen donor, although the maximum conversion rate of sanguinarine was achieved with NADPH. Phytoalexins sanguinarine and other benzophenanthridines are not accumulated in vacuoles, but are instead directed to the cell surface and extracellular space. It imposes a potential danger to the producing and surrounding plant cells. Sanguinarine is the most cytotoxic compound among the benzophenanthridines. The current view is that sanguinarine, after excretion, is rapidly reabsorbed by the cell and immediately reduced to dihydrosanguinarine. Conversion of sanguinarine to dihydrosanguinarine which then undergoes further biosynthetic routes to higher substituted benzophenanthridines, chekirubine and macarpine, presents a cellular mechanism of self-protection.
14. dioxygen + a reduced [NADPH-hemoprotein reductase] + dihydrochelirubine => 12-hydroxydihydrochelirubine + H2O + an oxidized [NADPH-hemoprotein reductase] (EC 1.14.14.101)
   enzyme: dihydrochelirubine-12-hydroxylase [Thalictrum bulgaricum], gene not recorded. Note: The enzyme activity of dihydrochelirubine-12-hydroxylase was detected in the microsomal fraction of Thalictrum bulgaricum cell cultures. The enzyme is a cytochrome P-450 monooxygenase. Both NADPH and NADH can serve as the reducing power. The enzyme activity was also detected in Eschscholtzia californica.
   follows step 11
15. S-adenosyl-L-methionine + 12-hydroxydihydrochelirubine => H+ + S-adenosyl-L-homocysteine + dihydromacarpine (EC 2.1.1.120)
   enzyme: 12-hydroxydihydrochelirubine-12-O-methyltransferase [Thalictrum bulgaricum], gene not recorded. Note: A 12-hydroxydihydrochelirubine-12-O-methyltransferase was partially purified from Thalictrum bulgaricum cell cultures. The enzyme is highly substrate-specific. 12-hydroxydihydrochelirubine is the only accepted substrate. Closely related 10-hydroxydihydrochelerythrine and 10-hydroxydihydrosanguinarine are not accepted.
16. H+ + dihydromacarpine + dioxygen => macarpine + hydrogen peroxide (EC 1.5.3.12)
   enzyme: dihydrobenzophenanthridine oxidase [Eschscholzia californica], gene not recorded. Note: A dihydrobenzophenanthridine oxidase was partially purified from Eschscholtzia californica cell cultures. The enzyme is substrate specific. In addition to dihydrosangunarine, dihydromacarpine and dihydrochelirubine are accepted. However, dihydrochelerythrine and chelidonine are not accepted as substrates. Molecular oxygen is required. Neither NADPH nor NADH is required as the reducing agent.
17. (S)-scoulerine + a reduced [NADPH-hemoprotein reductase] + dioxygen => (S)-nandinine + an oxidized [NADPH-hemoprotein reductase] + H2O (EC 1.14.19.73)
   enzyme: (S)-nandinine synthase [Eschscholzia californica], encoded by CYP719A3; evidence: PMID 17250743. Note: Two cDNAs have been isolated from Eschscholzia californica, CYP719A2 and CYP719A3. Enzyme assay of the two recombinant proteins indicated that both have comparable stylopine synthase activities converting (R,S)-cheilanthifoline to stylopine. Neither CYP719A2 nor CYP719A3 have chelanthifoline synthase activity converting (S)-scoulerine to chelanthifoline. However CYP719A3 was able to use (S)-scoulerine as a substrate in producing another product, nandinine. Both genes are highly expressed in roots, comparing to leaves and stems. The expression level of CYP719A3 in roots is about four times higher than that of CYP719A2.
   enzyme: (S)-nandinine synthase [Argemone mexicana], encoded by CYP719A13; evidence: PMID 21094631. Note: Utilizing an EST dataset obtained from roots of Argemone mexicana and querying the dataset with CYP719A homologs, two cytochrome P450 enzymes (CYP719A13 and CYP719A14) were identified as potential enzymes involved in the biosynthesis of alkaloids in this plant. The cDNA of CYP719A13 was heterologously expressed in Spodoptera frugiperda Sf9 cells, partially purified and characterized with respect to its catalytic and physico-chemical properties. It could be demonstrated that CYP719A13 acts as a benzylisoquinoline synthase. In addition, the enzyme exhibited multiple enzyme activities towards the formation of the methylenedioxy bridges in (S)-cheilanthifoline, (S)-scoulerine and (S)-tetrahydrocolumbamine, yielding (S)-stylopine, (S)-nandinine and (S)-canadine, respectively. CYP719A13 was highly expressed in mature roots and slightly less in stems and leaves of Argemone mexicana. At least in that plant, CYP719A13 appears to be involved in the biosynthetic pathways of both sanguinarine and berberine.
   follows step 1

Genes (11): BBE1, BBE, CYP719A5, CYP719A14, CYP719A3, CYP719A13, CYP719A2, TNMT, CYP82N4, CYP82N2v2, SARED1

Pathway name: sanguinarine and macarpine biosynthesis

Identifier: PWY-5287
Pathway class: Isoquinoline and Benzylisoquinoline Alkaloid Biosynthesis
Linked pathways: (S)-reticuline -> (S)-reticuline biosynthesis I
Expected taxonomic range: Magnoliopsida

Summary:
Sanguinarine and macarpine belong to a subgroup of benzylisoquinoline alkaloids known as benzophenanthridines that are derived from (S)-reticuline via (S)-scoulerine. While several benzylisoquinoline-producing species are known to accumulate sanginarine, the best-studied organisms include Eschscholzia californica (California poppy), Papaver somniferum (opium poppy) and Sanguinaria canadensis, or (bloodroot), due to the red pigmentation of the roots of this plant as a result of sanguinarine accumulation. In cell suspension cultures of these plants, sanguinarine biosynthesis is inducible with the addition of fungal elicitors. Many of the enzymes involved in the sanguinarine/macarpine biosynthesic pathway were identified and characterized using elicited plant cell cultures. The toxicity of sanguinarine and related alkaloids suggests that they are involved in plant defense against herbivores and microbes. Sanguinarine also exhibits anti-cancer, anti-inflammatory, and anti-microbial effects that are useful to humans. It has been widely used in toothpastes and mouth washes due to its anti-microbial activity.
